Regulon: NAC105 regulon
Species: Arabidopsis thaliana
Database: AGRIS AtRegNet
Regulator gene: AT5G66300, NAC domain containing protein 105

Activated targets (1):
- VND7 (AT1G71930), vascular related NAC-domain protein 7: direct, PMID 25265867

Targets with no stated sign (1):
- AT4G28370, RING/U-box superfamily protein: direct, Taylor-Teeples et al. 2014, PMID 25533953
